MNXR121015: 2-chloro-2-hydroxyethyl-CoM:2-mercaptoethanesulfonate lyase (epoxyalkane-ring-forming)

Reaction: 2-Chloro-2-hydroxyethyl-CoM = H(+) + chloroethylene oxide + coenzyme M
Mass and charge balanced.
EC numbers: 4.4.1.23 (2-hydroxypropyl-CoM lyase)

The same reaction in each source database:
- KEGG R11899 (2-chloro-2-hydroxyethyl-CoM:2-mercaptoethanesulfonate lyase (epoxyalkane-ring-forming)): Chloroethylene oxide + Coenzyme M <=> 2-Chloro-2-hydroxyethyl-CoM
- MetaCyc RXN-17583: 2-chloro-2-hydroxyethyl-CoM <= coenzyme M + chlorooxirane
- ModelSEED rxn40508: 2-chloro-2-hydroxyethyl-CoM = CoM + Chloroethylene oxide
